A lipid-related gene of Mus musculus (LIPID MAPS Proteome Database).

EC Number: 1.14.-.-
Cofactor: Name=heme; Xref=ChEBI:CHEBI:30413; Evidence={ECO:0000250};
Function: Plays a key role in retinoic acid metabolism. Acts on retinoids, including all-trans-retinoic acid (RA) and its stereoisomer 9-cis-RA. Capable of both 4-hydroxylation and 18- hydroxylation. Responsible for generation of several hydroxylated forms of RA, including 4-OH-RA, 4-oxo-RA and 18-OH-RA.
Induction: By retinoic acid.
Similarity: Belongs to the cytochrome P450 family. {ECO:0000305}.
Subcellular Location: Endoplasmic reticulum membrane; Peripheral membrane protein. Microsome membrane; Peripheral membrane protein.
GO function: heme binding (IEA); iron ion binding (IEA); retinoic acid 4-hydroxylase activity (IEA); retinoic acid binding (IEA)
GO process: anterior/posterior pattern specification (IMP); cellular response to retinoic acid (IEP); central nervous system development (IMP); neural crest cell development (IGI); retinoic acid catabolic process (ISA); retinoic acid metabolic process (IMP); retinoic acid receptor signaling pathway (IGI)
GO component: endoplasmic reticulum (IEA); membrane (IEA)
Domains: Cytochrome P450; Cytochrome P450, E-class, group IV; Cytochrome P450, conserved site

Name of this entry: Cyp26a1, cytochrome P450, family 26, subfamily a, polypeptide 1 (Mus musculus).